pathway: Steroid degradation

ModelSEED model template for mycobacteria. Each reaction is followed by the functional roles that bring it into a model.

O2 + Cholesterol <=> H2O2 + Cholestenone (rxn01064; conditional)
  requires: cholesterol oxidase (EC 1.1.3.6)
NADH + O2 + H+ + Cholestenone => H2O + NAD + 26-Hydroxycholest-4-en-3-one (rxn16700; gapfilling)
26-Hydroxycholest-4-en-3-one <=> Androstenedione (rxn16757; gapfilling)
Androstenedione + A <=> AH2 + Androsta-1,4-diene-3,17-dione (rxn16722; gapfilling)
NADH + O2 + H+ + Androsta-1,4-diene-3,17-dione => H2O + NAD + 9alpha-Hydroxyandrosta-1,4-diene-3,17-dione (rxn16701; gapfilling)
9alpha-Hydroxyandrosta-1,4-diene-3,17-dione <=> 3-Hydroxy-9,10-secoandrosta-1,3,5(10)-triene-9,17-dione (rxn16723; gapfilling)
O2 + FMNH2 + 3-Hydroxy-9,10-secoandrosta-1,3,5(10)-triene-9,17-dione => H2O + FMN + 3,4-Dihydroxy-9,10-secoandrosta-1,3,5(10)-triene-9,17-dione (rxn16660; gapfilling)
O2 + 3,4-Dihydroxy-9,10-secoandrosta-1,3,5(10)-triene-9,17-dione <=> H+ + 3-Hydroxy-5,9,17-trioxo-4,5:9,10-disecoandrosta-1(10),2-dien-4-oate (rxn03152; conditional)
  requires: 3,4-dihydroxy-9,10-secoandrosta-1,3,5(10)-triene-9,17-dione 4,5-dioxygenase (EC 1.13.11.25)
H2O + 3-Hydroxy-5,9,17-trioxo-4,5:9,10-disecoandrosta-1(10),2-dien-4-oate => H+ + 3-[(3aS,4S,7aS)-7a-Methyl-1,5-dioxo-octahydro-1H-inden-4-yl]propanoate + (2Z,4Z)-2-Hydroxyhexa-2,4-dienoate (rxn16721; gapfilling)
NAD + Cholesterol <=> NADH + H+ + Cholestenone (rxn16758; gapfilling)
NAD + Epiandrosterone <=> NADH + H+ + Androstanedione (rxn16803; gapfilling)
NAD + DHA <=> NADH + H+ + 5-Androstene-3,17-dione (rxn16804; gapfilling)
5-Androstene-3,17-dione <=> Androstenedione (rxn16802; gapfilling)